CORO1A: pathway-derived functional interactions
Reactome functional interaction network. Organism: Homo sapiens.

- CORO1A is acted on by [expression control] IRF4, MEF2C, PRDM1, RAD21, SRF, STAT3.